Type: protein
Organism: Homo sapiens

Targets:
- [this protein] down-regulates the activity of EGFR by dephosphorylation. PMID 28065597
- [this protein] down-regulates the activity of GHR by dephosphorylation. PMID 12907755
- [this protein] down-regulates INSR by dephosphorylation at Tyr999, Tyr1185, Tyr1189, Tyr1190. PMID 10734133

Regulator: PTPRH
Identifier: Q9HD43
Protein name: Receptor-type tyrosine-protein phosphatase H